ARHGAP24 inactivated Rac1/Akt/NFKB in acute pneumonia
ARHGAP24 ameliorates inflammatory response through inactivating Rac1/Akt/NF-κB pathway in acute pneumonia model of rat. Huailian Liu, et al. Ann Transl Med. 2020 Oct;8(20):1289. PMC7661869, F1

ARHGAP24 inactivated Rac1/Akt/NF-κB in acute pneumonia.

Possible Homo sapiens genes, matched automatically to the figure's text: RAC1, ARHGAP24, IL1B
